Anthracyclines
Oryctolagus cuniculus, Comparative Toxicogenomics Database, MeSH D018943

Anthracyclines results in decreased activity of protein:
- CYP1A1, CYP1A2 (PMID 15588138)
